ULK1
Organism: Homo sapiens

Complexes listed under this subunit:
ATG13, ULK1, ULK2, RB1CC1, ATG101 [SPIKE, hu.MAP3]
ATG13, ULK1, PIK3C3, RB1CC1, PIK3R4 [PDB; PDB:9c82]
ULK1-ATG13-ATG14-PIK3C3 complex: ATG13, ULK1, ATG14, PIK3C3 [CORUM; PMID 27046250]
ULK1 x4 [PDB; PDB:8p5i, PDB:4wnp, PDB:8p5l, PDB:8p5j, PDB:8p5h, PDB:6qas, PDB:8p5k, PDB:8sv9]
ULK1/Atg13/Fip200: ATG13, ULK1, RB1CC1 x2 [CORUM, Compleat, PDB, SIGNOR; PMID 19211835, 26921696; PDB:8srm, PDB:8soi, PDB:8sqz]
WDR41-(C9orf72-SMCR8)-(FIP200-ULK1-ATG13-ATG101) complex: ATG13, ULK1, RB1CC1, SMCR8, C9orf72, ATG101, WDR41 [CORUM; PMID 27193190]
ULK1-ATG13-RB1CC1-ATG101 complex: ATG13, ULK1, RB1CC1 x2, ATG101 [CORUM, ComplexPortal, KEGG-MEDICUS; PMID 19211835, 21258367, 23043107, 20056399, 19597335, 14755292, 27193190, 21795849; PDB:5C50, PDB:8srm, PDB:8soi]